Resolvins signaling
Atlas of Inflammation Resolution. Organism: Homo sapiens.

Steps:
1. RvD5 may inhibit CXCL1 [cell] (PMID 22538616)
2. RvD5 may inhibit TNF [cell] (PMID 22538616)
3. RvD5 may activate phagocytosis, engulfment [cell] (PMID 22538616)
4. RvD5 may inhibit hypothermia [cell] (PMID 22538616)
5. RvD5 activates GPR32 [cell] (PMID 22538616)
6. TNF [cell] activates IL1B [cell] (PMID 12391014)
7. TNF [cell] activates nf-κb response [cell] (PMID 20080636)
8. GPR32 [cell] may activate phagocytosis, engulfment [cell] (PMID 23438748, 22538616)
9. GPR32 [cell] may inhibit TNF [cell] (PMID 20080636)
10. RvE2 may activate IL10 (PMID 22450811)
11. RvE2 activates CMKLR1 (PMID 22450811)
12. RvE2 may inhibit ITGB2 (PMID 22450811)
13. RvE2 may activate neutrophil extravasation (PMID 21206090)
14. LTB4 => LTB4R (inhibited by 18S-RvE1, RvE1 [secreted], RvE2; PMID 22450811, 21712098)
15. AKT1 => AKT1 {phosphorylated} (catalysed by CMKLR1; PMID 19906641)
16. MAPK3 => MAPK3 {phosphorylated} (catalysed by CMKLR1; PMID 19906641)
17. AKT1 {phosphorylated} may activate MTOR (PMID 19906641)
18. RPS6KB1 => RPS6KB1 {phosphorylated} (catalysed by MTOR; PMID 19906641)
19. RPS6 => RPS6 {phosphorylated} (catalysed by RPS6KB1 {phosphorylated}; PMID 19906641)
20. RPS6 {phosphorylated} may activate phagocytosis, engulfment (PMID 19906641)
21. RvD1 activates FPR2 [cell]
22. RvD1 activates GPR32 [cell]
23. RvD1 may activate apoptotic cell clearance [cell] (PMID 23438748)
24. RvD1 may activate fibroblast efferocytosis [cell] (PMID 26743932)
25. RvD1 may inhibit neutrophil extravasation [cell] (PMID 17244615)
26. RvD1 may inhibit pmn infiltration [cell] (PMID 17244615)
27. RvD1 may activate phagocytosis, engulfment [cell] (PMID 22538616)
28. RvD1 may inhibit hypothermia [cell] (PMID 22538616)
29. RvD1 may inhibit IL1B [cell] (PMID 22538616)
30. RvD1 may inhibit actin filament polymerization [cell] (PMID 20080636)
31. FPR2 [cell] activates cyclic AMP [cell] (PMID 28362840)
32. FPR2 [cell] may inhibit TNF [cell] (PMID 20080636)
33. FPR2 [cell] may activate phagocytosis, engulfment [cell] (PMID 20080636)
34. cyclic AMP [cell] activates PKA [cell] (PMID 28362840)
35. cyclic AMP [cell] activates PRKACA [cell] (PMID 27994074)
36. cyclic AMP [cell] activates PRKACB [cell] (PMID 27994074)
37. cyclic AMP [cell] activates PRKACG [cell] (PMID 27994074)
38. PKA [cell] inhibits RAC1 [cell] (PMID 28362840)
39. PKA [cell] inhibits PXN [cell] (PMID 28362840)
40. VASP [cell] => VASP {phosphorylated} [cell] (catalysed by PKA [cell]; PMID 28362840)
41. RAC1 [cell] activates actin filament polymerization [cell] (PMID 28362840)
42. actin filament polymerization [cell] activates vascular associated smooth muscle cell migration [cell] (PMID 28362840)
43. actin filament polymerization [cell] activates neutrophil extravasation [cell] (PMID 20080636)
44. PXN [cell] activates focal adhesion [cell] (PMID 28362840)
45. focal adhesion [cell] activates vascular associated smooth muscle cell migration [cell] (PMID 28362840)
46. VASP {phosphorylated} [cell] inhibits actin filament polymerization [cell] (PMID 28362840)
47. CREB1 [cell] => CREB1 {phosphorylated} [cell] (catalysed by PRKACA [cell], PRKACB [cell], PRKACG [cell]; PMID 27994074)
48. PRKACA [cell] may activate phagocytosis, engulfment [cell] (PMID 27994074)
49. PRKACB [cell] may activate phagocytosis, engulfment [cell] (PMID 27994074)
50. PRKACG [cell] may activate phagocytosis, engulfment [cell] (PMID 27994074)
51. RvE1 [secreted] activates CMKLR1 (PMID 19906641)
52. RvE1 [secreted] may activate phagocytosis, engulfment (PMID 21712098)
53. RvE1 [secreted] may activate apoptotic cell clearance (PMID 21712098)
54. RvE1 [secreted] may activate neutrophil extravasation (PMID 21206090)
55. MAPK1 [cell] => MAPK1 {phosphorylated} [cell] (catalysed by GPR18 [cell]; PMID 27994074)
56. MAPK3 [cell] => MAPK3 {phosphorylated} [cell] (catalysed by GPR18 [cell]; PMID 27994074)
57. STAT3 [cell] => STAT3 {phosphorylated} [cell] (catalysed by GPR18 [cell]; PMID 27994074)
58. STAT3 {phosphorylated} [cell] may activate phagocytosis, engulfment [cell] (PMID 27994074)
59. STAT5A [cell] => STAT5A {phosphorylated} [cell] (catalysed by GPR18 [cell]; PMID 27994074)
60. MAPK14 [cell] => MAPK14 {phosphorylated} [cell] (catalysed by GPR18 [cell]; PMID 27994074)
61. AKT1 [cell] => AKT1 {phosphorylated} [cell] (catalysed by GPR18 [cell]; PMID 27994074)
62. RPS6 [cell] => RPS6 {phosphorylated} [cell] (catalysed by GPR18 [cell]; PMID 27994074)
63. CXCL8 => neutrophil chemotaxis (transport; inhibited by DPA(n-3)-derived Resolvins (RvD1(n-3DPA), RvD2(n-3DPA), RvD5(n-3DPA)); PMID 23736886)
64. 18S-RvE3 may inhibit pmn infiltration (PMID 22275352)
65. 18S-RvE2 may activate neutrophil extravasation (PMID 21206090)
66. 18S-RvE1 activates CMKLR1 (PMID 21712098)
67. 18S-RvE1 may activate neutrophil extravasation (PMID 21206090)
68. 18S-RvE1 may activate phagocytosis, engulfment (PMID 21712098)
69. 18S-RvE1 may activate apoptotic cell clearance (PMID 21712098)
70. RvE3 may inhibit pmn infiltration (PMID 22275352)
71. RvD2(n-3DPA) may inhibit LTB4 (PMID 23736886)
72. RvD5(n-3DPA) may inhibit IL1B (PMID 28356517)
73. RvD5(n-3DPA) may inhibit TNF (PMID 28356517)
74. RvD5(n-3DPA) may inhibit IL6 (PMID 28356517)
75. DPA(n-3)-derived Resolvins (RvD1(n-3DPA), RvD2(n-3DPA), RvD5(n-3DPA)) may inhibit ICAM1 (PMID 23736886)
76. DPA(n-3)-derived Resolvins (RvD1(n-3DPA), RvD2(n-3DPA), RvD5(n-3DPA)) may activate phagocytosis, engulfment (PMID 23736886)
77. DPA(n-3)-derived Resolvins (RvD1(n-3DPA), RvD2(n-3DPA), RvD5(n-3DPA)) may inhibit Prostanoids (PGE2, PGD2, PGF2, TXB2) (PMID 23736886)
78. DPA(n-3)-derived Resolvins (RvD1(n-3DPA), RvD2(n-3DPA), RvD5(n-3DPA)) may inhibit CCL2 (PMID 23736886)
79. DPA(n-3)-derived Resolvins (RvD1(n-3DPA), RvD2(n-3DPA), RvD5(n-3DPA)) may inhibit IL6 (PMID 23736886)
80. ICAM1 activates neutrophil extravasation (PMID 23736886)
81. AT-RvD3 may inhibit neutrophil extravasation [cell] (PMID 23438748)
82. AT-RvD3 may inhibit IL6 [cell] (PMID 23438748, 27171898)
83. AT-RvD3 may activate IL10 [cell] (PMID 23438748)
84. AT-RvD3 may inhibit CCL2 [cell] (PMID 23438748)
85. AT-RvD3 may inhibit LTB4 [cell] (PMID 23438748)
86. AT-RvD3 may inhibit PGD2 [cell] (PMID 23438748)
87. AT-RvD3 may inhibit TXB2 [cell] (PMID 23438748)
88. AT-RvD3 may activate PGE2 [cell] (PMID 23438748)
89. AT-RvD3 may activate apoptotic cell clearance [cell] (PMID 23438748)
90. AT-RvD3 activates GPR32 [cell] (PMID 23438748)
91. AT-RvD3 may inhibit CXCL1 [cell] (PMID 23438748)
92. AT-RvD3 may inhibit wound healing [cell] (PMID 23438748)
93. AT-RvD3 may activate epithelial cell proliferation involved in lung morphogenesis [cell] (PMID 27171898)
94. AT-RvD3 may activate resolution of edema [cell] (PMID 27171898)
95. AT-RvD3 may activate NFKB [cell] (PMID 27171898)
96. AT-RvD1 may activate wound healing [cell] (PMID 28361884)
97. AT-RvD1 may activate anti-inflammatory molecule gene expression [cell] (PMID 28361884)
98. AT-RvD1 may inhibit cytokine production involved in inflammatory response [cell] (PMID 28361884)
99. AT-RvD1 may activate resolution of airway inflammation [cell] (PMID 22802419)
100. AT-RvD1 may activate macrophage clearance [cell] (PMID 22802419)
101. AT-RvD1 may inhibit IL17A [cell] (PMID 22802419)
102. AT-RvD1 may inhibit CXCL1 [cell] (PMID 28584076)
103. AT-RvD1 may inhibit IL12B [cell] (PMID 28584076)
104. AT-RvD1 may inhibit VEGFA [cell] (PMID 28584076)
105. AT-RvD1 may inhibit STAT1 [cell] (PMID 28584076)
106. AT-RvD1 may inhibit MMP9 [cell] (PMID 28584076)
107. AT-RvD1 activates FPR2 [cell] (PMID 28362840)
108. AT-RvD1 may inhibit IL6 [cell] (PMID 28584076)
109. RvD2 activates GPR18 [cell] (PMID 27994074)
110. RvD2 may activate apoptotic cell clearance [cell] (PMID 23438748)
111. GPR18 [cell] activates cyclic AMP [cell] (PMID 27994074)
112. RvD3 may inhibit IL6 [cell] (PMID 23438748)
113. RvD3 may activate IL10 [cell] (PMID 23438748)
114. RvD3 may inhibit neutrophil extravasation [cell] (PMID 23438748, 26743932)
115. RvD3 may inhibit CCL2 [cell] (PMID 23438748)
116. RvD3 may inhibit LTB4 [cell] (PMID 23438748)
117. RvD3 may inhibit PGD2 [cell] (PMID 23438748)
118. RvD3 may inhibit TXB2 [cell] (PMID 23438748)
119. RvD3 may activate PGE2 [cell] (PMID 23438748)
120. RvD3 may activate apoptotic cell clearance [cell] (PMID 23438748)
121. RvD3 activates GPR32 [cell] (PMID 23438748)
122. RvD3 may inhibit CXCL1 [cell] (PMID 23438748)
123. RvD4 may inhibit neutrophil extravasation [cell] (PMID 26743932)
124. RvD4 may inhibit LTB4 [cell] (PMID 26743932)
125. RvD4 may inhibit PGD2 [cell] (PMID 26743932)
126. RvD4 may activate phagocytosis, engulfment [cell] (PMID 26743932)
127. RvD4 may activate apoptotic cell clearance [cell] (PMID 26743932)
128. RvD4 may activate fibroblast efferocytosis [cell] (PMID 26743932)
129. 8-oxo-RvD1 may inhibit pmn infiltration [cell] (PMID 17244615)

Genes: PRKACA, PRKACB, PRKACG, IL17A, VASP, RAC1, PXN, VEGFA, STAT1, MMP9, IL12B, NFKB1, NFKB2, REL, RELA, RELB, CREB1, MAPK1, MAPK3, STAT3, STAT5A, IL6, IL10, CCL2, CXCL1, TNF, IL1B, MAPK14, AKT1, RPS6, CXCL8, ITGB2, ICAM1, MTOR, RPS6KB1

Small molecules and drugs: RvD5, RvE2, RvD1, RvE1, LTB4, PGD2, TXB2, PGE2, cyclic AMP, 18S-RvE3, 18S-RvE2, 18S-RvE1, RvE3, RvD1(n-3DPA), RvD2(n-3DPA), RvD5(n-3DPA), PGF2, AT-RvD3, AT-RvD1, RvD2, RvD3, RvD4, 8-oxo-RvD1

Outcomes and processes: macrophage clearance, anti-inflammatory molecule gene expression, cytokine production involved in inflammatory response, resolution of airway inflammation, wound healing, pmn infiltration, neutrophil extravasation, actin filament polymerization, hypothermia, phagocytosis, engulfment, fibroblast efferocytosis, apoptotic cell clearance, nf-κb response, epithelial cell proliferation involved in lung morphogenesis, resolution of edema, vascular associated smooth muscle cell migration, focal adhesion, neutrophil chemotaxis